A glycan

Properties:
* Mass: 836.8
* Composition: (Gal)1 (GalNAc)1 (LFuc)1 (Neu5Gc)1

This glycan is (Gal)1 (GalNAc)1 (LFuc)1 (Neu5Gc)1.
KEGG glycan G06987

Cross-references:
* CCSD
* GlyTouCan: G28750LN
* JCGGDB: JCGG-STR012865
